Type: protein
Organism: Homo sapiens

Targets:
[this protein] up-regulates the quantity of AMP (small molecule) by chemical modification. PMID 10430027
[this protein] up-regulates the quantity of His-tRNA(His) (small molecule) by chemical modification. PMID 10430027
[this protein] up-regulates the quantity of alpha-aminoacyl-tRNA (small molecule) by chemical modification. PMID 14660560
[this protein] up-regulates the quantity of diphosphate(3-) (small molecule) by chemical modification. PMID 10430027
[this protein] down-regulates the quantity of ATP(4-) (small molecule) by chemical modification. PMID 10430027
[this protein] down-regulates the quantity of histidine (small molecule) by chemical modification. PMID 10430027
[this protein] down-regulates the quantity of tRNA(His) (small molecule) by chemical modification. PMID 10430027

Regulator: HARS1
Identifier: P12081
Protein name: Histidine--tRNA ligase, cytoplasmic